ACER2, alkaline ceramidase 2 (Homo sapiens)
===========================================

Lipid-related gene in the LIPID MAPS Proteome Database (LMP002622). Gene ID 340485. UniProt Q5QJU3.

Synonyms: ALKCDase2; ASAH3L
Map Location: 9p22.1
Summary: The sphingolipid metabolite sphingosine-1-phosphate promotes cell proliferation and survival, whereas its precursor, sphingosine, has the opposite effect. The ceramidase ACER2 hydrolyzes very long chain ceramides to generate sphingosine (Xu et al., 2006 [PubMed 16940153]).[supplied by OMIM, Jul 2010]
KEGG pathways: Sphingolipid metabolism
BioCyc pathways: sphingosine and sphingosine-1-phosphate metabolism
Reactome pathways: Sphingolipid de novo biosynthesis
GO function: hydrolase activity, acting on carbon-nitrogen (but not peptide) bonds, in linear amides (IEA)
GO process: ceramide metabolic process (IEA)
GO component: integral component of membrane (IEA)
Domains: Ceramidase